Left side:
- O-isoindolinone-L-homoserine [O-isoindolinone-L-homoserine zwitterion]: CHEBI:234544; formula C13H16N2O5, charge 0; SMILES C[C@H]1NC(=O)c2c(OCC[C@H]([NH3+])C(=O)[O-])cc(O)cc21
- L-leucine [L-leucine zwitterion]: CHEBI:57427; formula C6H13NO2, charge 0; SMILES CC(C)C[C@H]([NH3+])C(=O)[O-]
- ATP [ATP(4−)]: CHEBI:30616; formula C10H12N5O13P3, charge -4; SMILES Nc1ncnc2c1ncn2[C@@H]1O[C@H](COP(=O)([O-])OP(=O)([O-])OP(=O)([O-])[O-])[C@@H](O)[C@H]1O
Right side:
- L-leucyl-(O-isoindolinone)-L-homoserine [L-leucyl-(O-isoindolinone)-L-homoserine zwitterion]: CHEBI:234545; formula C19H27N3O6, charge 0; SMILES CC(C)C[C@H]([NH3+])C(=O)N[C@@H](CCOc1cc(O)cc2c1C(=O)N[C@@H]2C)C(=O)[O-]
- ADP [ADP(3−)]: CHEBI:456216; formula C10H12N5O10P2, charge -3; SMILES Nc1ncnc2c1ncn2[C@@H]1O[C@H](COP(=O)([O-])OP(=O)([O-])[O-])[C@@H](O)[C@H]1O
- phosphate [hydrogenphosphate]: CHEBI:43474; formula HO4P, charge -2; SMILES O=P([O-])([O-])O
- H(+) [hydron]: CHEBI:15378; formula H, charge 1; SMILES [H+]
Reaction SMILES (left to right): C[C@H]1NC(=O)C2=C(OCC[C@H]([NH3+])C(=O)[O-])/C=C(O)\C=C\21.CC(C)C[C@H]([NH3+])C(=O)[O-].NC1=NC=NC2=C1N=CN2[C@@H]1O[C@H](COP(=O)([O-])OP(=O)([O-])OP(=O)([O-])[O-])[C@@H](O)[C@H]1O>>CC(C)C[C@H]([NH3+])C(=O)N[C@@H](CCOC1=C2\C(=O)N[C@H](C)\C2=C/C(O)=C\1)C(=O)[O-].NC1=NC=NC2=C1N=CN2[C@@H]1O[C@H](COP(=O)([O-])OP(=O)([O-])[O-])[C@@H](O)[C@H]1O.O=P([O-])([O-])O.[H+]
Status: approved, chemically balanced.

Enzymes curated in Swiss-Prot (3 proteins, 3 organisms):
- Aspergillus avenaceus: aveB, ATP-grasp enzyme aveB (A0A5N6TQK6; physiological direction left-to-right; experimental; PMID:40387549)
- Coccidioides immitis (strain RS) (Valley fever fungus): cocI, ATP-grasp enzyme cocI (J3KAS3; physiological direction left-to-right; experimental; PMID:40387549)
- Uncinocarpus reesii (strain UAMH 1704) (Gymnoascus siglerae): uncK, ATP-grasp enzyme uncK (C4JF82; physiological direction left-to-right; experimental; PMID:40387549)

Literature: PMID:40387549

These participants make up RHEA:85783: O-isoindolinone-L-homoserine + L-leucine + ATP = L-leucyl-(O-isoindolinone)-L-homoserine + ADP + phosphate + H(+)
